HIBADH: innate immunity interactions
Curated in InnateDB. Organism: Homo sapiens.

YWHAZ interacts with HIBADH (physical association). two hybrid, PMID 23840115